4-(4-fluorophenyl)-2-(4-hydroxyphenyl)-5-(4-pyridyl)imidazole
Mus musculus, Comparative Toxicogenomics Database, MeSH C090942

4-(4-fluorophenyl)-2-(4-hydroxyphenyl)-5-(4-pyridyl)imidazole results in decreased expression of protein:
- Acta2 (PMID 31285260)

4-(4-fluorophenyl)-2-(4-hydroxyphenyl)-5-(4-pyridyl)imidazole results in decreased activity of protein:
- Mmp9 (PMID 15657063)

Interactions in context:
- 4-(4-fluorophenyl)-2-(4-hydroxyphenyl)-5-(4-pyridyl)imidazole affects the reaction [CD44 protein affects the expression of ACTA2 protein] (PMID 31285260)
- 4-(4-fluorophenyl)-2-(4-hydroxyphenyl)-5-(4-pyridyl)imidazole inhibits the reaction [ADIPOQ protein results in increased expression of and results in increased activity of HMOX1 protein] (PMID 20709802)
- 4-(4-fluorophenyl)-2-(4-hydroxyphenyl)-5-(4-pyridyl)imidazole inhibits the reaction [ADIPOQ protein results in increased phosphorylation of and results in increased activity of PPARA protein] (PMID 20709802)
- 4-(4-fluorophenyl)-2-(4-hydroxyphenyl)-5-(4-pyridyl)imidazole inhibits the reaction [Tetrachlorodibenzodioxin results in increased activity of AHR protein] (PMID 12213569)
- 4-(4-fluorophenyl)-2-(4-hydroxyphenyl)-5-(4-pyridyl)imidazole inhibits the reaction [(4-(7-chloroquinolin-4-yl)piperazino)(1-phenyl-5-(trifluoromethyl)-1H-pyrazol-4-yl)methanone promotes the reaction [BMP2 protein results in increased expression of ALPL mRNA]] (PMID 25789987)
- 4-(4-fluorophenyl)-2-(4-hydroxyphenyl)-5-(4-pyridyl)imidazole inhibits the reaction [cadmium sulfate results in increased phosphorylation of ATF2 protein] (PMID 14687664)
- 4-(4-fluorophenyl)-2-(4-hydroxyphenyl)-5-(4-pyridyl)imidazole inhibits the reaction [[[Dexamethasone co-treated with beta-glycerophosphoric acid co-treated with Ascorbic Acid] co-treated with fasudil] results in increased expression of BGLAP mRNA] (PMID 31935364)
- 4-(4-fluorophenyl)-2-(4-hydroxyphenyl)-5-(4-pyridyl)imidazole inhibits the reaction [[[Dexamethasone co-treated with beta-glycerophosphoric acid co-treated with Ascorbic Acid] co-treated with fasudil] results in increased expression of BGLAP protein] (PMID 31935364)
- 4-(4-fluorophenyl)-2-(4-hydroxyphenyl)-5-(4-pyridyl)imidazole inhibits the reaction [(4-(7-chloroquinolin-4-yl)piperazino)(1-phenyl-5-(trifluoromethyl)-1H-pyrazol-4-yl)methanone promotes the reaction [BMP2 protein results in increased expression of BMP2 mRNA]] (PMID 25789987, 25789987)
- 4-(4-fluorophenyl)-2-(4-hydroxyphenyl)-5-(4-pyridyl)imidazole inhibits the reaction [(4-(7-chloroquinolin-4-yl)piperazino)(1-phenyl-5-(trifluoromethyl)-1H-pyrazol-4-yl)methanone promotes the reaction [BMP2 protein results in increased expression of BMP6 mRNA]] (PMID 25789987)
- 4-(4-fluorophenyl)-2-(4-hydroxyphenyl)-5-(4-pyridyl)imidazole inhibits the reaction [(4-(7-chloroquinolin-4-yl)piperazino)(1-phenyl-5-(trifluoromethyl)-1H-pyrazol-4-yl)methanone promotes the reaction [BMP2 protein results in increased expression of BMP7 mRNA]] (PMID 25789987)
- 4-(4-fluorophenyl)-2-(4-hydroxyphenyl)-5-(4-pyridyl)imidazole inhibits the reaction [sodium arsenite results in increased cleavage of CASP1 protein] (PMID 37295304)
- 4-(4-fluorophenyl)-2-(4-hydroxyphenyl)-5-(4-pyridyl)imidazole inhibits the reaction [cadmium sulfate results in increased activity of CASP3 protein] (PMID 14687664)
- 4-(4-fluorophenyl)-2-(4-hydroxyphenyl)-5-(4-pyridyl)imidazole inhibits the reaction [Resveratrol results in decreased expression of CASP3 protein modified form] (PMID 25891866)
- 4-(4-fluorophenyl)-2-(4-hydroxyphenyl)-5-(4-pyridyl)imidazole inhibits the reaction [Tretinoin results in increased activity of CASP3 protein] (PMID 16712891)
- 4-(4-fluorophenyl)-2-(4-hydroxyphenyl)-5-(4-pyridyl)imidazole inhibits the reaction [cadmium sulfate results in increased activity of CASP7 protein] (PMID 14687664)
- 4-(4-fluorophenyl)-2-(4-hydroxyphenyl)-5-(4-pyridyl)imidazole inhibits the reaction [[Sulfasalazine results in decreased activity of SLC7A11 protein] which results in increased expression of CAV1 mRNA] (PMID 19015640)
- 4-(4-fluorophenyl)-2-(4-hydroxyphenyl)-5-(4-pyridyl)imidazole inhibits the reaction [CD44 protein affects the localization of MRTFA protein] (PMID 31285260)
- 4-(4-fluorophenyl)-2-(4-hydroxyphenyl)-5-(4-pyridyl)imidazole inhibits the reaction [[Sulfasalazine results in decreased activity of SLC7A11 protein] which results in increased expression of CDH1 mRNA] (PMID 19015640)
- 4-(4-fluorophenyl)-2-(4-hydroxyphenyl)-5-(4-pyridyl)imidazole affects the reaction [[CDKN1B protein affects the susceptibility to [sodium arsenite results in increased abundance of arsenite]] which affects the expression of PTGS2 protein] (PMID 23639288)
- 4-(4-fluorophenyl)-2-(4-hydroxyphenyl)-5-(4-pyridyl)imidazole affects the reaction [[CDKN1B protein affects the susceptibility to [sodium arsenite results in increased abundance of arsenite]] which affects the phosphorylation of CREB1 protein] (PMID 23639288)
- 4-(4-fluorophenyl)-2-(4-hydroxyphenyl)-5-(4-pyridyl)imidazole inhibits the reaction [Cadmium Chloride results in decreased expression of CLDN11 protein] (PMID 24909373)
- 4-(4-fluorophenyl)-2-(4-hydroxyphenyl)-5-(4-pyridyl)imidazole inhibits the reaction [ethylene dichloride results in decreased expression of CLDN5 protein] (PMID 30081051)
- 4-(4-fluorophenyl)-2-(4-hydroxyphenyl)-5-(4-pyridyl)imidazole inhibits the reaction [[[Dexamethasone co-treated with beta-glycerophosphoric acid co-treated with Ascorbic Acid] co-treated with fasudil] results in increased expression of COL1A1 mRNA] (PMID 31935364)
- 4-(4-fluorophenyl)-2-(4-hydroxyphenyl)-5-(4-pyridyl)imidazole inhibits the reaction [cadmium sulfate results in increased phosphorylation of CREB1 protein] (PMID 14687664)
- 4-(4-fluorophenyl)-2-(4-hydroxyphenyl)-5-(4-pyridyl)imidazole inhibits the reaction [Tetrachlorodibenzodioxin results in increased expression of CYP1A1 protein] (PMID 12213569)
- 4-(4-fluorophenyl)-2-(4-hydroxyphenyl)-5-(4-pyridyl)imidazole inhibits the reaction [Cadmium Chloride results in increased expression of DPT protein] (PMID 24909373)
- 4-(4-fluorophenyl)-2-(4-hydroxyphenyl)-5-(4-pyridyl)imidazole inhibits the reaction [ethylene dichloride results in increased expression of F11R protein] (PMID 30081051)
- 4-(4-fluorophenyl)-2-(4-hydroxyphenyl)-5-(4-pyridyl)imidazole inhibits the reaction [ethylene dichloride results in increased expression of FOS mRNA] (PMID 30081051)
- 4-(4-fluorophenyl)-2-(4-hydroxyphenyl)-5-(4-pyridyl)imidazole inhibits the reaction [ethylene dichloride results in increased expression of FOS protein] (PMID 30081051)
- 4-(4-fluorophenyl)-2-(4-hydroxyphenyl)-5-(4-pyridyl)imidazole inhibits the reaction [Particulate Matter results in increased expression of FOSL1 mRNA] (PMID 14565943)
- 4-(4-fluorophenyl)-2-(4-hydroxyphenyl)-5-(4-pyridyl)imidazole inhibits the reaction [Vehicle Emissions results in increased expression of FOSL1 mRNA] (PMID 14565943)
- 4-(4-fluorophenyl)-2-(4-hydroxyphenyl)-5-(4-pyridyl)imidazole inhibits the reaction [arsenite results in increased expression of GCLC mRNA] (PMID 19328227)
- 4-(4-fluorophenyl)-2-(4-hydroxyphenyl)-5-(4-pyridyl)imidazole inhibits the reaction [arsenite results in increased expression of GCLM mRNA] (PMID 19328227)
- 4-(4-fluorophenyl)-2-(4-hydroxyphenyl)-5-(4-pyridyl)imidazole inhibits the reaction [bisphenol A results in decreased expression of GPR173 mRNA] (PMID 30716364)
- 4-(4-fluorophenyl)-2-(4-hydroxyphenyl)-5-(4-pyridyl)imidazole inhibits the reaction [Palmitic Acid results in decreased expression of GPR173 mRNA] (PMID 30716364)
- 4-(4-fluorophenyl)-2-(4-hydroxyphenyl)-5-(4-pyridyl)imidazole inhibits the reaction [sodium arsenite results in increased cleavage of and results in decreased expression of GSDMD protein] (PMID 37295304)
- 4-(4-fluorophenyl)-2-(4-hydroxyphenyl)-5-(4-pyridyl)imidazole inhibits the reaction [GSTA4 gene mutant form results in increased susceptibility to 1,1,4-tris(acetyloxy)-2-nonene] (PMID 24353929)
- 4-(4-fluorophenyl)-2-(4-hydroxyphenyl)-5-(4-pyridyl)imidazole inhibits the reaction [Etoposide results in increased expression of H2AX protein] (PMID 20643100)
- 4-(4-fluorophenyl)-2-(4-hydroxyphenyl)-5-(4-pyridyl)imidazole inhibits the reaction [cadmium sulfate results in increased expression of HMOX1 protein] (PMID 14687664)
- 4-(4-fluorophenyl)-2-(4-hydroxyphenyl)-5-(4-pyridyl)imidazole inhibits the reaction [Lipopolysaccharides results in increased expression of HMOX1 mRNA] (PMID 26505893)
- 4-(4-fluorophenyl)-2-(4-hydroxyphenyl)-5-(4-pyridyl)imidazole inhibits the reaction [Quercetin results in increased expression of HMOX1 protein] (PMID 26505893)
- 4-(4-fluorophenyl)-2-(4-hydroxyphenyl)-5-(4-pyridyl)imidazole inhibits the reaction [Lipopolysaccharides results in increased expression of IFNG mRNA] (PMID 16880258)
- 4-(4-fluorophenyl)-2-(4-hydroxyphenyl)-5-(4-pyridyl)imidazole promotes the reaction [Lipopolysaccharides results in increased expression of IL12B mRNA] (PMID 16880258)
- 4-(4-fluorophenyl)-2-(4-hydroxyphenyl)-5-(4-pyridyl)imidazole inhibits the reaction [Lipopolysaccharides results in increased expression of IL1A mRNA] (PMID 16880258)
- 4-(4-fluorophenyl)-2-(4-hydroxyphenyl)-5-(4-pyridyl)imidazole inhibits the reaction [Lipopolysaccharides results in increased expression of IL1B mRNA] (PMID 16880258)
- 4-(4-fluorophenyl)-2-(4-hydroxyphenyl)-5-(4-pyridyl)imidazole inhibits the reaction [Lipopolysaccharides results in increased expression of IL1B protein] (PMID 16880258)
- 4-(4-fluorophenyl)-2-(4-hydroxyphenyl)-5-(4-pyridyl)imidazole inhibits the reaction [Diazinon results in increased expression of IL6 mRNA] (PMID 28119078)
- 4-(4-fluorophenyl)-2-(4-hydroxyphenyl)-5-(4-pyridyl)imidazole inhibits the reaction [di-n-butyltin results in increased expression of IL6 mRNA] (PMID 24631921)
- 4-(4-fluorophenyl)-2-(4-hydroxyphenyl)-5-(4-pyridyl)imidazole inhibits the reaction [di-n-butyltin results in increased expression of IL6 protein] (PMID 24631921)
- 4-(4-fluorophenyl)-2-(4-hydroxyphenyl)-5-(4-pyridyl)imidazole inhibits the reaction [GW8510 results in increased expression of INS2 mRNA] (PMID 22242153)
- [4-(4-fluorophenyl)-2-(4-hydroxyphenyl)-5-(4-pyridyl)imidazole co-treated with ethylene dichloride] results in decreased expression of JUN protein (PMID 30081051)
- 4-(4-fluorophenyl)-2-(4-hydroxyphenyl)-5-(4-pyridyl)imidazole inhibits the reaction [ethylene dichloride results in increased expression of JUN protein] (PMID 30081051)
- 4-(4-fluorophenyl)-2-(4-hydroxyphenyl)-5-(4-pyridyl)imidazole inhibits the reaction [ethylene dichloride results in increased expression of MMP9 mRNA] (PMID 30081051)
- 4-(4-fluorophenyl)-2-(4-hydroxyphenyl)-5-(4-pyridyl)imidazole inhibits the reaction [ethylene dichloride results in increased expression of MMP9 protein] (PMID 30081051)
- 4-(4-fluorophenyl)-2-(4-hydroxyphenyl)-5-(4-pyridyl)imidazole inhibits the reaction [ethylene dichloride results in increased expression of NFKBIA mRNA] (PMID 30081051)
- 4-(4-fluorophenyl)-2-(4-hydroxyphenyl)-5-(4-pyridyl)imidazole inhibits the reaction [ethylene dichloride results in increased phosphorylation of NFKBIA protein] (PMID 30081051)
- 4-(4-fluorophenyl)-2-(4-hydroxyphenyl)-5-(4-pyridyl)imidazole inhibits the reaction [sodium arsenite results in increased expression of NLRP3 protein] (PMID 37295304)
- 4-(4-fluorophenyl)-2-(4-hydroxyphenyl)-5-(4-pyridyl)imidazole inhibits the reaction [[Paraquat co-treated with Maneb] results in increased expression of NOS2 mRNA] (PMID 20455021)
- 4-(4-fluorophenyl)-2-(4-hydroxyphenyl)-5-(4-pyridyl)imidazole inhibits the reaction [Phosgene results in increased expression of NOS2 protein] (PMID 21818760)
- 4-(4-fluorophenyl)-2-(4-hydroxyphenyl)-5-(4-pyridyl)imidazole inhibits the reaction [ethylene dichloride results in decreased expression of OCLN protein] (PMID 30081051)
- 4-(4-fluorophenyl)-2-(4-hydroxyphenyl)-5-(4-pyridyl)imidazole inhibits the reaction [cadmium sulfate results in increased cleavage of PARP1 protein] (PMID 14687664)
- 4-(4-fluorophenyl)-2-(4-hydroxyphenyl)-5-(4-pyridyl)imidazole affects the reaction [sodium arsenate results in increased expression of PRDX1 mRNA] (PMID 11796722)
- 4-(4-fluorophenyl)-2-(4-hydroxyphenyl)-5-(4-pyridyl)imidazole inhibits the reaction [sodium arsenate results in increased expression of PRDX1 protein] (PMID 11796722)
- 4-(4-fluorophenyl)-2-(4-hydroxyphenyl)-5-(4-pyridyl)imidazole inhibits the reaction [cadmium sulfate results in increased expression of PTGS2 protein] (PMID 14687664)
- [4-(4-fluorophenyl)-2-(4-hydroxyphenyl)-5-(4-pyridyl)imidazole inhibits the reaction [cadmium sulfate results in increased expression of PTGS2 protein]] which results in decreased abundance of Dinoprostone (PMID 14687664)
- 4-(4-fluorophenyl)-2-(4-hydroxyphenyl)-5-(4-pyridyl)imidazole inhibits the reaction [Lipopolysaccharides results in increased expression of PTGS2 protein] (PMID 16880258)
- 4-(4-fluorophenyl)-2-(4-hydroxyphenyl)-5-(4-pyridyl)imidazole inhibits the reaction [Phosgene results in increased expression of PTGS2 protein] (PMID 21818760)
- 4-(4-fluorophenyl)-2-(4-hydroxyphenyl)-5-(4-pyridyl)imidazole inhibits the reaction [sodium arsenite results in increased expression of PYCARD protein] (PMID 37295304)
- 4-(4-fluorophenyl)-2-(4-hydroxyphenyl)-5-(4-pyridyl)imidazole inhibits the reaction [ethylene dichloride results in increased expression of RELA mRNA] (PMID 30081051)
- 4-(4-fluorophenyl)-2-(4-hydroxyphenyl)-5-(4-pyridyl)imidazole inhibits the reaction [ethylene dichloride results in increased expression of RELA protein] (PMID 30081051)
- 4-(4-fluorophenyl)-2-(4-hydroxyphenyl)-5-(4-pyridyl)imidazole inhibits the reaction [[[Dexamethasone co-treated with beta-glycerophosphoric acid co-treated with Ascorbic Acid] co-treated with fasudil] results in increased expression of RUNX2 mRNA] (PMID 31935364)
- 4-(4-fluorophenyl)-2-(4-hydroxyphenyl)-5-(4-pyridyl)imidazole inhibits the reaction [[[Dexamethasone co-treated with beta-glycerophosphoric acid co-treated with Ascorbic Acid] co-treated with fasudil] results in increased expression of RUNX2 protein] (PMID 31935364)
- 4-(4-fluorophenyl)-2-(4-hydroxyphenyl)-5-(4-pyridyl)imidazole inhibits the reaction [Diphosphates results in increased expression of SPP1 protein] (PMID 17383965)
- 4-(4-fluorophenyl)-2-(4-hydroxyphenyl)-5-(4-pyridyl)imidazole inhibits the reaction [HU 211 results in increased phosphorylation of STAT3 protein] (PMID 16046413)
- 4-(4-fluorophenyl)-2-(4-hydroxyphenyl)-5-(4-pyridyl)imidazole inhibits the reaction [[Paraquat co-treated with Maneb] results in increased expression of TH protein] (PMID 20455021)
- 4-(4-fluorophenyl)-2-(4-hydroxyphenyl)-5-(4-pyridyl)imidazole inhibits the reaction [ethylene dichloride results in decreased expression of TJP1 protein] (PMID 30081051)
- 4-(4-fluorophenyl)-2-(4-hydroxyphenyl)-5-(4-pyridyl)imidazole inhibits the reaction [[Hydrogen Sulfide results in increased abundance of sodium sulfide] which results in decreased expression of TJP1 protein] (PMID 33068716)
- 4-(4-fluorophenyl)-2-(4-hydroxyphenyl)-5-(4-pyridyl)imidazole inhibits the reaction [Etoposide affects the localization of TPP2 protein] (PMID 20643100)
- 4-(4-fluorophenyl)-2-(4-hydroxyphenyl)-5-(4-pyridyl)imidazole inhibits the reaction [pifithrin results in increased expression of and results in increased activity of TRP53 protein] (PMID 12884365)
- 4-(4-fluorophenyl)-2-(4-hydroxyphenyl)-5-(4-pyridyl)imidazole inhibits the reaction [Resveratrol results in increased phosphorylation of and results in increased stability of TRP53 protein] (PMID 11245472)
- 4-(4-fluorophenyl)-2-(4-hydroxyphenyl)-5-(4-pyridyl)imidazole inhibits the reaction [Cadmium results in increased expression of VCAM1 mRNA] (PMID 19609071)
- 4-(4-fluorophenyl)-2-(4-hydroxyphenyl)-5-(4-pyridyl)imidazole inhibits the reaction [Cadmium results in increased expression of VCAM1 protein] (PMID 19609071)

Effects on cell and tissue processes:
- 4-(4-fluorophenyl)-2-(4-hydroxyphenyl)-5-(4-pyridyl)imidazole inhibits the reaction [Cadmium Chloride results in increased apoptotic process], in Brain, Lateral Ventricles, Neural Stem Cells, Cells, Cultured (PMID 28163110)
- 4-(4-fluorophenyl)-2-(4-hydroxyphenyl)-5-(4-pyridyl)imidazole inhibits the reaction [Cadmium Chloride results in decreased cell population proliferation], in Brain, Lateral Ventricles, Neural Stem Cells, Cells, Cultured (PMID 28163110)
- 4-(4-fluorophenyl)-2-(4-hydroxyphenyl)-5-(4-pyridyl)imidazole inhibits the reaction [Methoxychlor results in decreased gap junction-mediated intercellular transport], in Sertoli Cells, Cell Line (PMID 35413382)
- 4-(4-fluorophenyl)-2-(4-hydroxyphenyl)-5-(4-pyridyl)imidazole inhibits the reaction [Tetradecanoylphorbol Acetate results in decreased gap junction-mediated intercellular transport], in Sertoli Cells, Cell Line (PMID 35413382)
- 4-(4-fluorophenyl)-2-(4-hydroxyphenyl)-5-(4-pyridyl)imidazole inhibits the reaction [triclocarban results in decreased gap junction-mediated intercellular transport], in Sertoli Cells, Cell Line (PMID 35413382)
- 4-(4-fluorophenyl)-2-(4-hydroxyphenyl)-5-(4-pyridyl)imidazole inhibits the reaction [Triclosan results in decreased gap junction-mediated intercellular transport], in Sertoli Cells, Cell Line (PMID 35413382)
- 4-(4-fluorophenyl)-2-(4-hydroxyphenyl)-5-(4-pyridyl)imidazole inhibits the reaction [vinclozolin results in decreased gap junction-mediated intercellular transport], in Sertoli Cells, Cell Line (PMID 35413382)
- 4-(4-fluorophenyl)-2-(4-hydroxyphenyl)-5-(4-pyridyl)imidazole inhibits the reaction [Complex Mixtures inhibits the reaction [Dust results in increased nitric oxide biosynthetic process]], in RAW 264.7 Cells (PMID 30200963)
- 4-(4-fluorophenyl)-2-(4-hydroxyphenyl)-5-(4-pyridyl)imidazole inhibits the reaction [[[Dexamethasone co-treated with beta-glycerophosphoric acid co-treated with Ascorbic Acid] co-treated with fasudil] results in increased positive regulation of alkaline phosphatase activity], in Bone Marrow, Mesenchymal Stem Cells, Cells, Cultured (PMID 31935364)
- 4-(4-fluorophenyl)-2-(4-hydroxyphenyl)-5-(4-pyridyl)imidazole inhibits the reaction [[[Dexamethasone co-treated with beta-glycerophosphoric acid co-treated with Ascorbic Acid] co-treated with fasudil] results in increased positive regulation of biomineral tissue development], in Bone Marrow, Mesenchymal Stem Cells, Cells, Cultured (PMID 31935364)
- 4-(4-fluorophenyl)-2-(4-hydroxyphenyl)-5-(4-pyridyl)imidazole inhibits the reaction [[[Dexamethasone co-treated with beta-glycerophosphoric acid co-treated with Ascorbic Acid] co-treated with fasudil] results in increased positive regulation of collagen biosynthetic process], in Bone Marrow, Mesenchymal Stem Cells, Cells, Cultured (PMID 31935364)
- 4-(4-fluorophenyl)-2-(4-hydroxyphenyl)-5-(4-pyridyl)imidazole inhibits the reaction [Bongkrekic Acid results in increased positive regulation of neutrophil degranulation], in Neutrophils (PMID 34019862)
- 4-(4-fluorophenyl)-2-(4-hydroxyphenyl)-5-(4-pyridyl)imidazole inhibits the reaction [[Bongkrekic Acid results in increased positive regulation of neutrophil degranulation] which results in increased positive regulation of neutrophil mediated cytotoxicity], in Neutrophils (PMID 34019862)
- 4-(4-fluorophenyl)-2-(4-hydroxyphenyl)-5-(4-pyridyl)imidazole inhibits the reaction [sodium arsenite results in increased positive regulation of NLRP3 inflammasome complex assembly], in Brain, Hippocampus, Neurons, Cell Line (PMID 37295304)
- 4-(4-fluorophenyl)-2-(4-hydroxyphenyl)-5-(4-pyridyl)imidazole inhibits the reaction [[[Dexamethasone co-treated with beta-glycerophosphoric acid co-treated with Ascorbic Acid] co-treated with fasudil] results in increased positive regulation of p38MAPK cascade], in Bone Marrow, Mesenchymal Stem Cells, Cells, Cultured (PMID 31935364)
- 4-(4-fluorophenyl)-2-(4-hydroxyphenyl)-5-(4-pyridyl)imidazole inhibits the reaction [[CD44 protein affects protein import into nucleus] which affects the localization of MRTFA protein], in Skin, Fibroblasts, Cells, Cultured (PMID 31285260)
